Chlorpromazine hydrochloride, promethazine hydrochloride and phenobarbital
KEGG drug D02615
Also called: Vegetamin (TN)

Properties:
Component: Chlorpromazine hydrochloride, Promethazine hydrochloride, Phenobarbital

Efficacy:
Antipsychotic, Sedative-hypnotic

Metabolism:
Enzyme: CYP3A, CYP2D6

Class:
Metabolizing enzyme substrate
DG01644  CYP2D6 substrate
DG01633  CYP3A/CYP3A4 substrate

Classification:
Anatomical Therapeutic Chemical (ATC) classification > N NERVOUS SYSTEM > N05 PSYCHOLEPTICS > N05C HYPNOTICS AND SEDATIVES > N05CB Barbiturates, combinations > N05CB02 Barbiturates in combination with other drugs
Drug groups > Metabolizing enzyme substrate > DG01644  CYP2D6 substrate
Drug groups > Metabolizing enzyme substrate > DG01633  CYP3A/CYP3A4 substrate
Drug metabolizing enzymes and transporters [br08309.html] > Drug metabolizing enzymes

Comment:
ATC code: N05CB02

Cross-references:
PubChem: 17396785
